FABP7 (Homo sapiens): relations recorded in Comparative Toxicogenomics Database
Pathway Commons computed the links between genes from records about chemicals. Many just mean that two genes share a chemical or a treatment in the cited papers.

FABP7 has its expression controlled by FGF2 [PMID 37664457]; NOG [PMID 27188386].
FABP7 is affected by 2,2',4,4'-Tetrabromodiphenyl ether [PMID 30202865]; 2,3,7,8-tetrachlorodibenzodioxine [PMID 21724226, 21998131, 32109520]; 2-palmitoylglycerol [PMID 37199045]; 5-fluorouracil [PMID 24737281]; 9-cis-retinoic acid [PMID 36805303]; Arsenic Trioxide [PMID 26705709]; Mercury [PMID 16823088]; Resveratrol [PMID 12002526, 23557933]; acrylamide [PMID 32763439]; all-trans-retinoic acid [PMID 16083855, 17045167, 21934132, 36805303]; benzo[a]pyrene [PMID 27901495]; bisphenol A [PMID 37567409, 37664457]; carbamazepine [PMID 25979313]; chenodeoxycholic acid [PMID 27174168]; cytarabine [PMID 21198554]; dioxygen [PMID 34648812]; dorsomorphin [PMID 27188386]; fonofos [PMID 22847954]; glycidyl methacrylate [PMID 36641056]; isotretinoin [PMID 20436886]; methylmercury chloride [PMID 23179753, 26272509, 27188386, 28001369, 34089799]; nickel atom [PMID 24768652]; paclitaxel [PMID 34648812]; parathion [PMID 22847954]; phenylmercury acetate [PMID 26272509, 27188386].
FABP7 is affected by sodium arsenite [PMID 28589171]; temozolomide [PMID 31758290]; terbufos [PMID 22847954]; trichostatin A [PMID 24935251, 26272509, 27188386]; valproic acid [PMID 23179753, 24383497, 24935251, 25979313, 26272509, 27188386 and 1 more]; vorinostat [PMID 26272509, 27188386].